Reaction: (R)-2,3-Dihydroxy-3-methylbutanoate <-> H2O + alpha-Ketovaline (SABIO-RK)
Pathways: 2-Oxocarboxylic acid metabolism; Biosynthesis of amino acids; Biosynthesis of secondary metabolites; Metabolic pathways; Pantothenate and CoA biosynthesis; Valine, leucine and isoleucine biosynthesis; Valine, leucine and isoleucine degradation
KEGG Reaction: R04441